REG1B (regenerating islet-derived 1 beta)
Signalling relations curated in SPIKE. Organism: Homo sapiens.

- Interacts with: BAG6 (IP) [PMID 16169070, 16713569]